Reaction: NADH (MNXM10) + tetracosanoyl-CoA (MNXM1104012) + acetyl-CoA (MNXM1104266) + H(+) (MNXM1) + H2O2 (MNXM732620) = hexacosanoyl-CoA (MNXM1103880) + CoA (MNXM727276) + O2 (MNXM735438) + NAD(+) (MNXM8) + H2O (WATER)
Mass and charge balanced.
Compounds:
- NADH (MNXM10; chebi:57945), C21H27N7O14P2, charge -2, SMILES NC(=O)C1=CN([C@@H]2O[C@H](COP(=O)([O-])OP(=O)([O-])OC[C@H]3O[C@@H](N4C=NC5=C4N=CN=C5N)[C@H](O)[C@@H]3O)[C@@H](O)[C@H]2O)C=CC1
- tetracosanoyl-CoA (MNXM1104012; chebi:65052), C45H78N7O17P3S, charge -4, SMILES CCCCCCCCCCCCCCCCCCCCCCCC(=O)SCCNC(=O)CCNC(=O)[C@H](O)C(C)(C)COP(=O)([O-])OP(=O)([O-])OC[C@H]1O[C@@H](N2C=NC3=C2N=CN=C3N)[C@H](O)[C@@H]1OP(=O)([O-])[O-]
- acetyl-CoA (MNXM1104266; chebi:57288), C23H34N7O17P3S, charge -4, SMILES CC(=O)SCCNC(=O)CCNC(=O)[C@H](O)C(C)(C)COP(=O)([O-])OP(=O)([O-])OC[C@H]1O[C@@H](N2C=NC3=C2N=CN=C3N)[C@H](O)[C@@H]1OP(=O)([O-])[O-]
- H(+) (MNXM1; mnx:PROTON), H, charge 1, SMILES [H+]
- H2O2 (MNXM732620; chebi:16240), H2O2, charge 0, SMILES [H]OO[H]
- hexacosanoyl-CoA (MNXM1103880; chebi:64868), C47H82N7O17P3S, charge -4, SMILES CCCCCCCCCCCCCCCCCCCCCCCCCC(=O)SCCNC(=O)CCNC(=O)[C@H](O)C(C)(C)COP(=O)([O-])OP(=O)([O-])OC[C@H]1O[C@@H](N2C=NC3=C2N=CN=C3N)[C@H](O)[C@@H]1OP(=O)([O-])[O-]
- CoA (MNXM727276; chebi:57287), C21H32N7O16P3S, charge -4, SMILES CC(C)(COP(=O)([O-])OP(=O)([O-])OC[C@H]1O[C@@H](N2C=NC3=C2N=CN=C3N)[C@H](O)[C@@H]1OP(=O)([O-])[O-])[C@@H](O)C(=O)NCCC(=O)NCCS
- O2 (MNXM735438; chebi:15379), O2, charge 0, SMILES O=O
- NAD(+) (MNXM8; chebi:57540), C21H26N7O14P2, charge -1, SMILES NC(=O)C1=CC=C[N+]([C@@H]2O[C@H](COP(=O)([O-])OP(=O)([O-])OC[C@H]3O[C@@H](N4C=NC5=C4N=CN=C5N)[C@H](O)[C@@H]3O)[C@@H](O)[C@H]2O)=C1
- H2O (WATER; mnx:WATER), H2O, charge 0, SMILES [H]O[H]

The same reaction in each source database:
- BiGG: Acetyl-CoA + Hydrogen peroxide + H+ + Nicotinamide adenine dinucleotide - reduced + Lignocericyl coenzyme A = Coenzyme A + H2O H2O + Hexacosanoyl CoA  n C260CoA  C47H82N7O17P3S + Nicotinamide adenine dinucleotide + O2 O2
- BiGG: Acetyl-CoA + Hydrogen peroxide + H+ + Nicotinamide adenine dinucleotide - reduced + Tetracosanoyl CoA   n C240CoA  C45H78N7O17P3S = Coenzyme A + H2O H2O + Hexacosanoyl CoA  n C260CoA  C47H82N7O17P3S + Nicotinamide adenine dinucleotide + O2 O2
- VMH: Nicotinamide adenine dinucleotide + Coenzyme A + O2 + Water + Hexacosanoyl-CoA (n-C26:0CoA) => h + Nicotinamide adenine dinucleotide - reduced + Acetyl-CoA + tetracosanoyl-CoA  (n-C24:0CoA) + Hydrogen peroxide

Names: Beta oxidation of long chain fatty acid; Beta Oxidation of Long Chain Fatty Acid

Source identifiers: BiGG FAOXC260240x, BiGG FAOXC260240x_1, VMH FAOXC260240x
MetaNetX MNXR99367
